UDP-N-acetyl-alpha-D-glucosamine biosynthesis in Cupriavidus taiwanensis (strain DSM 17343 / BCRC 17206 / CCUG 44338 / CIP 107171 / LMG 19424 / R1) (Ralstonia taiwanensis (strain LMG 19424))

Class: Nucleotide-sugar biosynthesis

Sub-pathway: N-acetyl-alpha-D-glucosamine 1-phosphate from alpha-D-glucosamine 6-phosphate (route II)
Step 2 of 2: Bifunctional protein GlmU, gene glmU (RALTA_A0204), UniProt B2AGH8, EC 2.7.7.23, 2.3.1.157
  alpha-D-glucosamine 1-phosphate + acetyl-CoA = N-acetyl-alpha-D-glucosamine 1-phosphate + CoA + H(+) [RHEA:13725]
  N-acetyl-alpha-D-glucosamine 1-phosphate + UTP + H(+) = UDP-N-acetyl-alpha-D-glucosamine + diphosphate [RHEA:13509]
  Cofactors: Mg(2+)
  Location: Cytoplasm
  Function: Catalyzes the last two sequential reactions in the de novo biosynthetic pathway for UDP-N-acetylglucosamine (UDP-GlcNAc). The C-terminal domain catalyzes the transfer of acetyl group from acetyl coenzyme A to glucosamine-1-phosphate (GlcN-1-P) to produce N-acetylglucosamine-1-phosphate (GlcNAc-1-P), which is converted into UDP-GlcNAc by the transfer of uridine 5-monophosphate (from uridine 5-triphosphate), a reaction catalyzed by the N-terminal domain.
  Evidence for the pathway: by sequence model

Sub-pathway: UDP-N-acetyl-alpha-D-glucosamine from N-acetyl-alpha-D-glucosamine 1-phosphate
Step 1 of 1: Bifunctional protein GlmU, gene glmU (RALTA_A0204), UniProt B2AGH8, EC 2.7.7.23, 2.3.1.157
  alpha-D-glucosamine 1-phosphate + acetyl-CoA = N-acetyl-alpha-D-glucosamine 1-phosphate + CoA + H(+) [RHEA:13725]
  N-acetyl-alpha-D-glucosamine 1-phosphate + UTP + H(+) = UDP-N-acetyl-alpha-D-glucosamine + diphosphate [RHEA:13509]
  Cofactors: Mg(2+)
  Location: Cytoplasm
  Function: Catalyzes the last two sequential reactions in the de novo biosynthetic pathway for UDP-N-acetylglucosamine (UDP-GlcNAc). The C-terminal domain catalyzes the transfer of acetyl group from acetyl coenzyme A to glucosamine-1-phosphate (GlcN-1-P) to produce N-acetylglucosamine-1-phosphate (GlcNAc-1-P), which is converted into UDP-GlcNAc by the transfer of uridine 5-monophosphate (from uridine 5-triphosphate), a reaction catalyzed by the N-terminal domain.
  Evidence for the pathway: by sequence model
